Linsitinib
Type: chemical
Organism: Homo sapiens
Identifier: CID:11640390

Targets:
- Linsitinib (chemical) down-regulates the activity of IGF1R by chemical inhibition. PMID 24712877
- Linsitinib (chemical) down-regulates the activity of INSR by chemical inhibition. PMID 24712877